Candidate Homo sapiens genes, from OCR of the figure and alias matching: SLPI, ELANE, MUC7

Caption: The SLPI–MUC7 axis as a central regulatory pathway. Schematic representation of the SLPI–MUC7 axis as a central regulatory pathway. Reduced levels of SLPI relieve the inhibition of neutrophil elastase (ELANE), promoting mucin degradation and resulting in decreased abundance of MUC7
Paper: Salivary immune alteration persists after caries treatment. Elisa Ximena Huerta-García, et al. Sci Rep. 2026;16(NA). PMC13133406, F7
Pathway figure: SLPI–MUC7 axis as a central regulatory pathway
